Reaction class: C5a-C6a:C1b+*-*+O6a:O5a+R-O6a+R
KEGG reaction class RC00327 (atom-type changes at the reaction centre, the different atoms and the matched atoms)

[Substrate-product pairs]
- Carboxylate / 3-Acylpyruvate

[Reactions]
- 3-Acylpyruvate + H2O <=> Carboxylate + Pyruvate (R00543)
